xyloglucan degradation locus of Bacteroides ovatus (PUL0527)

Experimentally studied polysaccharide utilization locus (dbCAN-PUL).
Substrate: xyloglucan
Direction: degradation
Organism: Bacteroides ovatus
Genome: NZ_CP012938.1, 3774860-3807877
Loci: Bovatus_03060-Bovatus_03075
Evidence: microarray, qPCR
PMID: 22205877
CAZyme families: GH2,GH3,GH31_4,GH43_12|CBM91,GH5_4,GH9
Paper: Recognition and degradation of plant cell wall polysaccharides by two human gut symbionts. 22205877, PLoS Biol. 2011 Dec;9(12):e1001221. doi: 10.1371/journal.pbio.1001221. Epub 2011 Dec 20.

Symbiotic bacteria inhabiting the human gut have evolved under intense pressure to utilize complex carbohydrates, primarily plant cell wall glycans in our diets. These polysaccharides are not digested by human enzymes, but are processed to absorbable short chain fatty acids by gut bacteria. The Bacteroidetes, one of two dominant bacterial phyla in the adult gut, possess broad glycan-degrading abilities. These species use a series of membrane protein complexes, termed Sus-like systems, for catabolism of many complex carbohydrates. However, the role of these systems in degrading the chemically diverse repertoire of plant cell wall glycans remains unknown. Here we show that two closely related human gut Bacteroides, B. thetaiotaomicron and B. ovatus, are capable of utilizing nearly all of the major plant and host glycans, including rhamnogalacturonan II, a highly complex polymer thought to be recalcitrant to microbial degradation. Transcriptional profiling and gene inactivation experiments revealed the identity and specificity of the polysaccharide utilization loci (PULs) that encode individual Sus-like systems that target various plant polysaccharides. Comparative genomic analysis indicated that B. ovatus possesses several unique PULs that enable degradation of hemicellulosic polysaccharides, a phenotype absent from B. thetaiotaomicron. In contrast, the B. thetaiotaomicron genome has been shaped by increased numbers of PULs involved in metabolism of host mucin O-glycans, a phenotype that is undetectable in B. ovatus. Binding studies of the purified sensor domains of PUL-associated hybrid two-component systems in conjunction with transcriptional analyses demonstrate that complex oligosaccharides provide the regulatory cues that induce PUL activation and that each PUL is highly specific for a defined cell wall polymer. These results provide a view of how these species have diverged into different carbohydrate niches by evolving genes that target unique suites of available polysaccharides, a theme that likely applies to disparate bacteria from the gut and other habitats.

Genes in order:

Bovatus_RS14855, 1-1137 (+): GNAT family N-acetyltransferase
Bovatus_RS14860, 1148-3025 (+): signal transduction protein, HATPase_c
Bovatus_RS14865 (coaD), 3022-3480 (+): pantetheine-phosphate adenylyltransferase
Bovatus_RS14870, 3518-5095 (+): transporter, TC 9.B.174.1.1
Bovatus_RS14875, 5251-7431 (-): CAZyme, GH3
Bovatus_RS14880, 7502-10030 (-): CAZyme, GH2
Bovatus_RS14885, 10077-12935 (-): CAZyme, GH31_4
Bovatus_RS14890, 13085-17125 (-): transcription factor, HTH_AraC,HTH_AraC,DBD-SUPERFAMILY + 0036286,DBD-SUPERFAMILY + 0035607
Bovatus_RS14895, 17190-18953 (-): CAZyme, GH9
Bovatus_RS14900, 19020-20489 (-): IPT/TIG domain-containing protein
Bovatus_RS14905, 20503-22131 (-): RagB/SusD family nutrient uptake outer membrane protein
Bovatus_RS14910, 22155-25328 (-): transporter, TC 1.B.14.6.1
Bovatus_RS14915, 25354-26862 (-): CAZyme, GH5_4
Bovatus_RS14920, 27035-28615 (-): CAZyme, GH43_12 + CBM91
Bovatus_RS14925, 28784-30373 (-): CAZyme, GH43_12 + CBM91
Bovatus_RS14930, 30658-33018 (+): CAZyme, GH3